# RAP1A
Type: protein
Organism: Homo sapiens
Identifier: P62834
Protein name: Ras-related protein Rap-1A

Targets:
RAP1A up-regulates the activity of CAMK1 (indirect). PMID 21791615
RAP1A up-regulates the activity of AL/b2 integrin (complex) by binding. PMID 12808052
RAP1A up-regulates the activity of BRAF by binding. PMID 24290981
RAP1A up-regulates the quantity of PLCE1 by binding. PMID 21478675